A lipid-related gene of Homo sapiens (LIPID MAPS Proteome Database).

EC Number: 3.1.2.-
Summary: This gene encodes a member of the alpha/beta hydrolase superfamily. The encoded protein functions as a homodimer, exhibiting both depalmitoylating as well as lysophospholipase activity, and may be involved in Ras localization and signaling. Alternate splicing results in multiple transcript variants. Pseudogenes of this gene have been defined on chromosomes 4, 6, and 7. [provided by RefSeq, Jul 2013]
Catalytic Activity: Palmitoyl-protein + H(2)O = palmitate + protein.
Enzyme Regulation: Inhibited by palmostatin-B, leading to impair depalmitoylating of Ras.
Function: Hydrolyzes fatty acids from S-acylated cysteine residues in proteins such as trimeric G alpha proteins or HRAS. Has depalmitoylating activity toward KCNMA1. Has low lysophospholipase activity. {ECO
Similarity: Belongs to the AB hydrolase superfamily. AB hydrolase 2 family.
Subcellular Location: Cytoplasm .
Subunit: Homodimer.
KEGG pathways: Glycerophospholipid metabolism
Reactome pathways: eNOS activation; eNOS activation and regulation; Metabolism of nitric oxide
GO function: lysophospholipase activity (TAS); palmitoyl-(protein) hydrolase activity (IMP)
GO process: fatty acid metabolic process (IEA); negative regulation of Golgi to plasma membrane protein transport (IEA); nitric oxide metabolic process (TAS); protein depalmitoylation (IEA); regulation of nitric-oxide synthase activity (TAS); small molecule metabolic process (TAS)
GO component: cytosol (TAS); extracellular vesicular exosome (IDA); mitochondrion (IEA)
Domains: Alpha/Beta hydrolase fold; Phospholipase/carboxylesterase/thioesterase

Together, these records describe LYPLA1, lysophospholipase I (Homo sapiens).